N-acetyl-PTT (cpd23076) in ModelSEED biochemistry

formula C13H22N3O7P, charge -2, mass 365.0; SMILES CC(=O)N[C@@H](CCP(C)(=O)[O-])C(=O)N[C@@H](C)C(=O)N[C@@H](C)C(=O)[O-]; InChIKey KDOSWTYNZQCOFJ-NRPADANISA-L

Synonyms: N-acetylphosphinothricin tripeptide; N-acetyl-phophinothricin tripeptide

MetaCyc CPD-11748

Formed in:
- Methylcobalamin + N-acetyl-demethyl-PTT => H+ + Vitamin B12r + N-acetyl-PTT (rxn21150)
- 2 S-Adenosyl-L-methionine + N-acetyl-demethyl-PTT + Donor-H2 <=> S-Adenosyl-homocysteine + L-Methionine + 2 H+ + 5'-Deoxyadenosine + Acceptor + N-acetyl-PTT (rxn45176)
Consumed in:
- H2O + N-acetyl-PTT <=> Acetate + Bialaphos (rxn21151, EC 3.1.1.-)